Relations of Homo sapiens LNCAROD in Comparative Toxicogenomics Database, through Pathway Commons

LNCAROD is affected by Lactic Acid [PMID 30851411]; birabresib [PMID 35486664]; bisphenol A [PMID 31715268].